Curated chemical-gene interactions, Comparative Toxicogenomics Database
Organism: Clarias batrachus

Interactions in context:
- the compound inhibits the reaction [Arsenic affects the localization of MAPK1 protein] (PMID 21798276)
- the compound inhibits the reaction [Arsenic results in increased phosphorylation of MAPK1 protein] (PMID 21798276)
- the compound inhibits the reaction [Arsenic affects the localization of MAPK3 protein] (PMID 21798276)
- the compound inhibits the reaction [Arsenic results in increased phosphorylation of MAPK3 protein] (PMID 21798276)
- the compound inhibits the reaction [Arsenic affects the localization of NCF1 protein] (PMID 19782097)

Compound: diphenyleneiodonium (MeSH C007517)
